Carpipramine hydrochloride hydrate (JAN)
KEGG drug D02713
Also called: Carpipramine dihydrochloride; Defekton (TN)

## Properties
* Formula: C28H38N4O. 2HCl. H2O
* Exact mass: 536.2685
* Mol weight: 537.56

## Efficacy
* Antidepressant, Antipsychotic

## Class
* Neuropsychiatric agent
* DG03200  Antipsychotic agent
* DG01942  Iminobenzyl antipsychotic

## Classification
* Drug groups > Neuropsychiatric agent > DG03200  Antipsychotic agent > DG01942  Iminobenzyl antipsychotic > DG01312  Carpipramine

## Comment
* Tricyclic antidepressant, Iminodibenzyl derivative
* Chemical structure group: DG01312

## Cross-references
* PubChem: 17396880
* LigandBox: D02713
